Steroid hormone biosynthesis in Crypthecodinium cohnii
Subsystem of Berzins2022 - Crypthecodinium cohnii medium scale model (BioModels MODEL2112300001), a genome-scale metabolic model of Crypthecodinium cohnii. It holds 4 reactions.

1. RE1630, EC 2.1.1.6
   S-Adenosyl-L-methionine + 2-Hydroxyestrone -> S-Adenosyl-L-homocysteine + 2-Methoxyestrone  (cytoplasm)
   KEGG R04762
   Note: Included by getKEGGModelForOrganism (using HMMs)

2. Catechol O-Methyltransferase, EC 2.1.1.6
   S-Adenosyl-L-methionine + 2-Hydroxyestradiol -> S-Adenosyl-L-homocysteine + 2-Methoxy-17beta-estradiol  (cytoplasm)
   KEGG R04764
   Note: Included by getKEGGModelForOrganism (using HMMs)

3. 5beta-Pregnane-3,20-dione:(acceptor) delta4-oxidoreductase, EC 1.3.99.6
   Acceptor + 5beta-Pregnane-3,20-dione <-> Reduced acceptor + Progesterone  (cytoplasm)
   KEGG R02215
   Note: Included by getKEGGModelForOrganism (using HMMs)

4. 3-Oxo-5beta-steroid:NADP+ delta4-oxidoreductase;, EC 1.3.1.3, 1.3.99.6
   NADPH + H+ + Progesterone <-> NADP+ + 5beta-Pregnane-3,20-dione  (cytoplasm)
   KEGG R02219
   Note: Included by getKEGGModelForOrganism (using HMMs)